Biotin biosynthesis in Gloeobacter violaceus (strain ATCC 29082 / PCC 7421)

Class: Cofactor biosynthesis

Member: Putative 8-amino-7-oxononanoate synthase, gene bioF (gll0397), UniProt Q7NNL4, EC 2.3.1.47
  6-carboxyhexanoyl-[ACP] + L-alanine + H(+) = (8S)-8-amino-7-oxononanoate + holo-[ACP] + CO2 [RHEA:42288]
  Cofactors: pyridoxal 5'-phosphate
  Function: Catalyzes the decarboxylative condensation of pimeloyl-[acyl-carrier protein] and L-alanine to produce 8-amino-7-oxononanoate (AON), [acyl-carrier protein], and carbon dioxide.

Sub-pathway: biotin from 7,8-diaminononanoate
Step 1 of 2: ATP-dependent dethiobiotin synthetase BioD, gene bioD (gll3509), UniProt Q7NFL5, EC 6.3.3.3
  (7R,8S)-7,8-diammoniononanoate + CO2 + ATP = (4R,5S)-dethiobiotin + ADP + phosphate + 3 H(+) [RHEA:15805]
  (7R,8S)-8-amino-7-(carboxyamino)nonanoate + ATP = (4R,5S)-dethiobiotin + ADP + phosphate + H(+) [RHEA:63684]
  Cofactors: Mg(2+)
  Location: Cytoplasm
  Evidence for the pathway: by sequence model
Step 2 of 2: Biotin synthase, gene bioB (glr4328), UniProt Q7NDA8, EC 2.8.1.6
  (4R,5S)-dethiobiotin + (sulfur carrier)-SH + 2 reduced [2Fe-2S]-[ferredoxin] + 2 S-adenosyl-L-methionine = (sulfur carrier)-H + biotin + 2 5'-deoxyadenosine + 2 L-methionine + 2 oxidized [2Fe-2S]-[ferredoxin] [RHEA:22060]
  Cofactors: [4Fe-4S] cluster, [2Fe-2S] cluster
  Function: Catalyzes the conversion of dethiobiotin (DTB) to biotin by the insertion of a sulfur atom into dethiobiotin via a radical-based mechanism.
  Evidence for the pathway: by sequence model
